Defective ABCC6 causes PXE

Organism: Homo sapiens
Source: Reactome R-HSA-5690338

The multidrug resistance associated protein (MRPs) subfamily of the ABC transporter family can transport a wide and diverse range of organic anions that can be endogenous compounds and xenobiotics and their metabolites. The multidrug resistance-associated protein 6 (ABCC6 aka MOAT-E) can actively transport organic anions. Defects in ABCC6 can cause pseudoxanthoma elasticum (PXE; MIM:264800), a rare multisystem disorder characterized by accumulation of mineralized and fragmented elastic fibers in the skin, vasculature and the Burch membrane of the eye (Finger et al. 2009).
PMID: 19298904

Part of: ABC transporter disorders

Steps:

1. Defective ABCC6 does not transport organic anion from cytosol to extracellular region
Failed reaction: it does not take place, and no products form. Normal inputs: organic anion + H2O + ATP
Location: cytosol
Defective catalyst: ABCC6 R1141* [plasma membrane], lacking its normal ATPase-coupled transmembrane transporter activity (EC 7.2.2)
The multidrug resistance associated protein (MRPs) subfamily of the ABC transporter family can transport a wide and diverse range of organic anions that can be endogenous compounds and xenobiotics and their metabolites. The multidrug resistance-associated protein 6 (ABCC6 aka MOAT-E) can actively transport organic anions. Defects in ABCC6 can cause pseudoxanthoma elasticum (PXE; MIM:264800), a rare multisystem disorder characterized by accumulation of mineralized and fragmented elastic fibers in the skin, vasculature and the Burch membrane of the eye. The most frequent mutation in ABCC6 causing PXE is R1141X (Le Saux et al. 2000, 2001, Hu et al. 2003).
PMID: 12714611, 10835642, 11536079

Members (1): ABCC6